# methylamine---glutamate N-methyltransferase
EC 2.1.1.21
Class: Transferases > Transferring one-carbon groups > Methyltransferases
Systematic name: methylamine:L-glutamate N-methyltransferase
Also called: N-methylglutamate synthase; methylamine-glutamate methyltransferase

Reaction:
  methylamine + L-glutamate = NH3 + N-methyl-L-glutamate

Reactions in KEGG:
  Methylamine + L-Glutamate <=> Ammonia + N-Methyl-L-glutamate (R01586)

Substrates:
  methylamine; L-glutamate

Products:
  NH3; N-methyl-L-glutamate

Pathways:
  Methane metabolism (map00680)
  Metabolic pathways (map01100)
  Microbial metabolism in diverse environments (map01120)

Orthologs:
  methylamine---glutamate N-methyltransferase subunit C (mgsC, K22083)
  methylamine---glutamate N-methyltransferase subunit B (mgsB, K22082)
  methylamine---glutamate N-methyltransferase subunit A (mgsA, K22081)

History:
  EC 2.1.1.21 created 1972

References:
  Shaw WV et al. The enzymatic synthesis of N-methylglutamic acid. J Biol Chem 241:935-45 (1966) PMID:5905132
